iEcE24377_1341: Transport, Inner Membrane (part 1 of 3)
Organism: Escherichia coli O139:H28 str. E24377A
321 reactions and 235 genes.

1. 2-Acyl-sn-glycero-3-phosphatidate (n-C12:0) transporter via facilitated diffusion (periplasm) (2AGPA120tipp)
   2-dodecanoyl-sn-glycerol 3-phosphate [periplasm] → 2-dodecanoyl-sn-glycerol 3-phosphate [cytosol]
   Genes: lplT [EcE24377A_3155]

2. 2-Acyl-sn-glycero-3-phosphatidate (n-C14:0) transporter via facilitated diffusion (periplasm) (2AGPA140tipp)
   2-tetradecanoyl-sn-glycerol 3-phosphate [periplasm] → 2-tetradecanoyl-sn-glycerol 3-phosphate [cytosol]
   Genes: lplT [EcE24377A_3155]

3. 2-Acyl-sn-glycero-3-phosphatidate (n-C14:1) transporter via facilitated diffusion (periplasm) (2AGPA141tipp)
   2-tetradec-7-enoyl-sn-glycerol 3-phosphate [periplasm] → 2-tetradec-7-enoyl-sn-glycerol 3-phosphate [cytosol]
   Genes: lplT [EcE24377A_3155]

4. 2-Acyl-sn-glycero-3-phosphatidate (n-C16:0) transporter via facilitated diffusion (periplasm) (2AGPA160tipp)
   2-hexadecanoyl-sn-glycerol 3-phosphate [periplasm] → 2-hexadecanoyl-sn-glycerol 3-phosphate [cytosol]
   Genes: lplT [EcE24377A_3155]

5. 2-Acyl-sn-glycero-3-phosphatidate (n-C16:1) transporter via facilitated diffusion (periplasm) (2AGPA161tipp)
   2-hexadec-9-enoyl-sn-glycerol 3-phosphate [periplasm] → 2-hexadec-9-enoyl-sn-glycerol 3-phosphate [cytosol]
   Genes: lplT [EcE24377A_3155]

6. 2-Acyl-sn-glycero-3-phosphatidate (n-C18:0) transporter via facilitated diffusion (periplasm) (2AGPA180tipp)
   2-octadecanoyl-sn-glycerol 3-phosphate [periplasm] → 2-octadecanoyl-sn-glycerol 3-phosphate [cytosol]
   Genes: lplT [EcE24377A_3155]

7. 2-Acyl-sn-glycero-3-phosphatidate (n-C18:1) transporter via facilitated diffusion (periplasm) (2AGPA181tipp)
   2-octadec-11-enoyl-sn-glycerol 3-phosphate [periplasm] → 2-octadec-11-enoyl-sn-glycerol 3-phosphate [cytosol]
   Genes: lplT [EcE24377A_3155]

8. 2-Acyl-sn-glycero-3-phosphoethanolamine (n-C12:0) transporter via facilitated diffusion (periplasm) (2AGPE120tipp)
   2-Acyl-sn-glycero-3-phosphoethanolamine (n-C12:0) [periplasm] → 2-Acyl-sn-glycero-3-phosphoethanolamine (n-C12:0) [cytosol]
   Genes: lplT [EcE24377A_3155]

9. 2-Acyl-sn-glycero-3-phosphoethanolamine (n-C14:0) transporter via facilitated diffusion (periplasm) (2AGPE140tipp)
   2-Acyl-sn-glycero-3-phosphoethanolamine (n-C14:0) [periplasm] → 2-Acyl-sn-glycero-3-phosphoethanolamine (n-C14:0) [cytosol]
   Genes: lplT [EcE24377A_3155]

10. 2-Acyl-sn-glycero-3-phosphoethanolamine (n-C14:1) transporter via facilitated diffusion (periplasm) (2AGPE141tipp)
   2-Acyl-sn-glycero-3-phosphoethanolamine (n-C14:1) [periplasm] → 2-Acyl-sn-glycero-3-phosphoethanolamine (n-C14:1) [cytosol]
   Genes: lplT [EcE24377A_3155]

11. 2-Acyl-sn-glycero-3-phosphoethanolamine (n-C16:0) transporter via facilitated diffusion (periplasm) (2AGPE160tipp)
   2-Acyl-sn-glycero-3-phosphoethanolamine (n-C16:0) [periplasm] → 2-Acyl-sn-glycero-3-phosphoethanolamine (n-C16:0) [cytosol]
   Genes: lplT [EcE24377A_3155]

12. 2-Acyl-sn-glycero-3-phosphoethanolamine (n-C16:1) transporter via facilitated diffusion (periplasm) (2AGPE161tipp)
   2-Acyl-sn-glycero-3-phosphoethanolamine (n-C16:1) [periplasm] → 2-Acyl-sn-glycero-3-phosphoethanolamine (n-C16:1) [cytosol]
   Genes: lplT [EcE24377A_3155]

13. 2-Acyl-sn-glycero-3-phosphoethanolamine (n-C18:0) transporter via facilitated diffusion (periplasm) (2AGPE180tipp)
   2-Acyl-sn-glycero-3-phosphoethanolamine (n-C18:0) [periplasm] → 2-Acyl-sn-glycero-3-phosphoethanolamine (n-C18:0) [cytosol]
   Genes: lplT [EcE24377A_3155]

14. 2-Acyl-sn-glycero-3-phosphoethanolamine (n-C18:1) transporter via facilitated diffusion (periplasm) (2AGPE181tipp)
   2-Acyl-sn-glycero-3-phosphoethanolamine (n-C18:1) [periplasm] → 2-Acyl-sn-glycero-3-phosphoethanolamine (n-C18:1) [cytosol]
   Genes: lplT [EcE24377A_3155]

15. 2-Acyl-sn-glycero-3-phosphoglycerol (n-C12:0) transporter via facilitated diffusion (periplasm) (2AGPG120tipp)
   2-Acyl-sn-glycero-3-phosphoglycerol (n-C12:0) [periplasm] → 2-Acyl-sn-glycero-3-phosphoglycerol (n-C12:0) [cytosol]
   Genes: lplT [EcE24377A_3155]

16. 2-Acyl-sn-glycero-3-phosphoglycerol (n-C14:0) transporter via facilitated diffusion (periplasm) (2AGPG140tipp)
   2-Acyl-sn-glycero-3-phosphoglycerol (n-C14:0) [periplasm] → 2-Acyl-sn-glycero-3-phosphoglycerol (n-C14:0) [cytosol]
   Genes: lplT [EcE24377A_3155]

17. 2-Acyl-sn-glycero-3-phosphoglycerol (n-C14:1) transporter via facilitated diffusion (periplasm) (2AGPG141tipp)
   2-Acyl-sn-glycero-3-phosphoglycerol (n-C14:1) [periplasm] → 2-Acyl-sn-glycero-3-phosphoglycerol (n-C14:1) [cytosol]
   Genes: lplT [EcE24377A_3155]

18. 2-Acyl-sn-glycero-3-phosphoglycerol (n-C16:0) transporter via facilitated diffusion (periplasm) (2AGPG160tipp)
   2-Acyl-sn-glycero-3-phosphoglycerol (n-C16:0) [periplasm] → 2-Acyl-sn-glycero-3-phosphoglycerol (n-C16:0) [cytosol]
   Genes: lplT [EcE24377A_3155]

19. 2-Acyl-sn-glycero-3-phosphoglycerol (n-C16:1) transporter via facilitated diffusion (periplasm) (2AGPG161tipp)
   2-Acyl-sn-glycero-3-phosphoglycerol (n-C16:1) [periplasm] → 2-Acyl-sn-glycero-3-phosphoglycerol (n-C16:1) [cytosol]
   Genes: lplT [EcE24377A_3155]

20. 2-Acyl-sn-glycero-3-phosphoglycerol (n-C18:0) transporter via facilitated diffusion (periplasm) (2AGPG180tipp)
   2-Acyl-sn-glycero-3-phosphoglycerol (n-C18:0) [periplasm] → 2-Acyl-sn-glycero-3-phosphoglycerol (n-C18:0) [cytosol]
   Genes: lplT [EcE24377A_3155]

21. 2-Acyl-sn-glycero-3-phosphoglycerol (n-C18:1) transporter via facilitated diffusion (periplasm) (2AGPG181tipp)
   2-Acyl-sn-glycero-3-phosphoglycerol (n-C18:1) [periplasm] → 2-Acyl-sn-glycero-3-phosphoglycerol (n-C18:1) [cytosol]
   Genes: lplT [EcE24377A_3155]

22. 1,2 diacylglycerol transport via flipping (periplasm to cytoplasm, n-C12:0) (12DGR120tipp)
   1,2-Diacyl-sn-glycerol (didodecanoyl, n-C12:0) [periplasm] → 1,2-Diacyl-sn-glycerol (didodecanoyl, n-C12:0) [cytosol]

23. 1,2 diacylglycerol transport via flipping (periplasm to cytoplasm, n-C14:0) (12DGR140tipp)
   1,2-Diacyl-sn-glycerol (ditetradecanoyl, n-C14:0) [periplasm] → 1,2-Diacyl-sn-glycerol (ditetradecanoyl, n-C14:0) [cytosol]

24. 1,2 diacylglycerol transport via flipping (periplasm to cytoplasm, n-C14:1) (12DGR141tipp)
   1,2-Diacyl-sn-glycerol (ditetradec-7-enoyl, n-C14:1) [periplasm] → 1,2-Diacyl-sn-glycerol (ditetradec-7-enoyl, n-C14:1) [cytosol]

25. 1,2 diacylglycerol transport via flipping (periplasm to cytoplasm, n-C16:0) (12DGR160tipp)
   1,2-Diacyl-sn-glycerol (dihexadecanoyl, n-C16:0) [periplasm] → 1,2-Diacyl-sn-glycerol (dihexadecanoyl, n-C16:0) [cytosol]

26. 1,2 diacylglycerol transport via flipping (periplasm to cytoplasm, n-C16:1) (12DGR161tipp)
   1,2-Diacyl-sn-glycerol (dihexadec-9-enoyl, n-C16:1) [periplasm] → 1,2-Diacyl-sn-glycerol (dihexadec-9-enoyl, n-C16:1) [cytosol]

27. 1,2 diacylglycerol transport via flipping (periplasm to cytoplasm, n-C18:0) (12DGR180tipp)
   1,2-Diacyl-sn-glycerol (dioctadecanoyl, n-C18:0) [periplasm] → 1,2-Diacyl-sn-glycerol (dioctadecanoyl, n-C18:0) [cytosol]

28. 1,2 diacylglycerol transport via flipping (periplasm to cytoplasm, n-C18:1) (12DGR181tipp)
   1,2-Diacyl-sn-glycerol (dioctadec-11-enoyl, n-C18:1) [periplasm] → 1,2-Diacyl-sn-glycerol (dioctadec-11-enoyl, n-C18:1) [cytosol]

29. (R)-Propane-1,2-diol facilitated transport (periplasm) (12PPDRtpp)
   (R)-Propane-1,2-diol [periplasm] ⇌ (R)-Propane-1,2-diol [cytosol]

30. (S)-Propane-1,2-diol facilitated transport (periplasm) (12PPDStpp_copy1)
   (S)-Propane-1,2-diol [periplasm] ⇌ (S)-Propane-1,2-diol [cytosol]

31. 1,4-alpha-D-glucan transport via ABC system (periplasm) (14GLUCANabcpp)
   1,4-alpha-D-glucan [periplasm] + ATP [cytosol] + H2O [cytosol] → 1,4-alpha-D-glucan [cytosol] + ADP [cytosol] + H+ [cytosol] + Phosphate [cytosol]
   Genes: malE [EcE24377A_4586] and malF [EcE24377A_4584] and malG [EcE24377A_4583] and malK [EcE24377A_4587]

32. 2,3-diaminopropionate transport in via proton symport (23DAPPAt2pp)
   2,3-diaminopropionate [periplasm] + H+ [periplasm] → 2,3-diaminopropionate [cytosol] + H+ [cytosol]

33. 3-hydroxypropionate transport via proton symport (periplasm) (3HPPtpp)
   3-Hydroxypropanoate [cytosol] + H+ [cytosol] → 3-Hydroxypropanoate [periplasm] + H+ [periplasm]

34. 5-Methylthio-D-ribose transport via proton symport (periplasm) (5MTRtpp)
   5-Methylthio-D-ribose [cytosol] + H+ [cytosol] → 5-Methylthio-D-ribose [periplasm] + H+ [periplasm]

35. Acetaldehyde reversible transport (periplasm) (ACALDtpp)
   Acetaldehyde [periplasm] ⇌ Acetaldehyde [cytosol]
   Genes: none (spontaneous)

36. L-asparagine transport via ABC system (periplasm) (ASNabcpp)
   L-Asparagine [periplasm] + ATP [cytosol] + H2O [cytosol] → ADP [cytosol] + L-Asparagine [cytosol] + H+ [cytosol] + Phosphate [cytosol]

37. L-asparagine reversible transport via proton symport (periplasm) (ASNt2rpp)
   L-Asparagine [periplasm] + H+ [periplasm] ⇌ L-Asparagine [cytosol] + H+ [cytosol]
   Genes: ansP [EcE24377A_1635]

38. N-Acetyl-D-glucosamine transport via PEP:Pyr PTS  (periplasm) (ACGAptspp)
   N-Acetyl-D-glucosamine [periplasm] + Phosphoenolpyruvate [cytosol] → N-Acetyl-D-glucosamine 6-phosphate [cytosol] + Pyruvate [cytosol]
   Genes: (crr [EcE24377A_2704] and ptsG [EcE24377A_1222] and ptsH [EcE24377A_2702] and ptsI [EcE24377A_2703]) or (nagE [EcE24377A_0705] and ptsH [EcE24377A_2702] and ptsI [EcE24377A_2703])

39. Pyruvate reversible transport via proton symport (periplasm) (PYRt2rpp)
   H+ [periplasm] + Pyruvate [periplasm] ⇌ H+ [cytosol] + Pyruvate [cytosol]

40. N-acetyl-D-mannosamine transport via PTS  (periplasm) (ACMANAptspp)
   N-Acetyl-D-mannosamine [periplasm] + Phosphoenolpyruvate [cytosol] → N-Acetyl-D-mannosamine 6-phosphate [cytosol] + Pyruvate [cytosol]
   Genes: manX [EcE24377A_2045] and manY [EcE24377A_2046] and manZ [EcE24377A_2047] and ptsH [EcE24377A_2702] and ptsI [EcE24377A_2703]

41. N-acetylmuramate transport via PEP:Pyr PTS (periplasm) (ACMUMptspp)
   N-Acetylmuramate [periplasm] + Phosphoenolpyruvate [cytosol] → N-acetylmuramate 6-phosphate [cytosol] + Pyruvate [cytosol]
   Genes: crr [EcE24377A_2704] and murP [EcE24377A_2715] and ptsH [EcE24377A_2702] and ptsI [EcE24377A_2703]

42. N-acetylneuraminate proton symport (periplasm) (ACNAMt2pp)
   N-Acetylneuraminate [periplasm] + H+ [periplasm] → N-Acetylneuraminate [cytosol] + H+ [cytosol]
   Genes: nanT1 [EcE24377A_3706]

43. Adenosine transport in via proton symport (periplasm) (ADNt2pp)
   Adenosine [periplasm] + H+ [periplasm] → Adenosine [cytosol] + H+ [cytosol]
   Genes: nupG [EcE24377A_3310] or nupC [EcE24377A_2683]

44. Adenosylcobalamin transport via ABC system (periplasm) (ADOCBLabcpp)
   Adenosylcobalamin [periplasm] + ATP [cytosol] + H2O [cytosol] → Adenosylcobalamin [cytosol] + ADP [cytosol] + H+ [cytosol] + Phosphate [cytosol]
   Genes: btuC [EcE24377A_1930] and btuD [EcE24377A_1928] and btuF [EcE24377A_0163]

45. O-Acetyl-L-serine export via facilitated transport (ACSERtpp)
   O-Acetyl-L-serine [cytosol] → O-Acetyl-L-serine [periplasm]
   Genes: EcE24377A_2865 or eamA [EcE24377A_1741]

46. Acetate reversible transport via proton symport (periplasm) (ACt2rpp)
   Acetate [periplasm] + H+ [periplasm] ⇌ Acetate [cytosol] + H+ [cytosol]

47. Na+/Acetate symport (periplasm) (ACt4pp)
   Acetate [periplasm] + Sodium [periplasm] → Acetate [cytosol] + Sodium [cytosol]
   Genes: actP [EcE24377A_4622]

48. D-alanyl-D-alanine (DalaDala) transport via ABC system (periplasm) (ALAALAabcpp)
   D-Alanyl-D-alanine [periplasm] + ATP [cytosol] + H2O [cytosol] → ADP [cytosol] + D-Alanyl-D-alanine [cytosol] + H+ [cytosol] + Phosphate [cytosol]
   Genes: (ddpA and EcE24377A_1675 and EcE24377A_1674 and EcE24377A_1673 and EcE24377A_1672) or (dppA [EcE24377A_4037] and dppB [EcE24377A_4035] and dppC [EcE24377A_4034] and dppD [EcE24377A_4033] and dppF [EcE24377A_4032])

49. Adenine transport via proton symport (reversible) (periplasm) (ADEt2rpp)
   Adenine [periplasm] + H+ [periplasm] ⇌ Adenine [cytosol] + H+ [cytosol]
   Genes: yicE [EcE24377A_4158] or EcE24377A_4172

50. 2-oxoglutarate reversible transport via symport (periplasm) (AKGt2rpp)
   2-Oxoglutarate [periplasm] + H+ [periplasm] ⇌ 2-Oxoglutarate [cytosol] + H+ [cytosol]
   Genes: kgtP [EcE24377A_2873]

51. Arsenite efflux via ATP hydrolysis (periplasm) (ASO3t8pp), EC 3.6.3.16
   Arsenite [cytosol] + ATP [cytosol] + H2O [cytosol] → ADP [cytosol] + Arsenite [periplasm] + H+ [cytosol] + Phosphate [cytosol]
   Genes: arsB [EcE24377A_3985]

52. Aerobactin transport via ABC system (periplasm) (ARBTNabcpp)
   Aerobactin [periplasm] + ATP [cytosol] + H2O [cytosol] → ADP [cytosol] + Aerobactin [cytosol] + H+ [cytosol] + Phosphate [cytosol]
   Genes: fhuB [EcE24377A_0158] and fhuC [EcE24377A_0156] and fhuD [EcE24377A_0157]

53. L-aspartate transport via ABC system (periplasm) (ASPabcpp), EC 3.6.3.21
   L-Aspartate [periplasm] + ATP [cytosol] + H2O [cytosol] → ADP [cytosol] + L-Aspartate [cytosol] + H+ [cytosol] + Phosphate [cytosol]
   Genes: gltI [EcE24377A_0683] and gltJ [EcE24377A_0682] and gltK [EcE24377A_0681] and gltL [EcE24377A_0680]

54. L-aspartate transport in via proton symport (periplasm) (ASPt2pp_copy2)
   L-Aspartate [periplasm] + H+ [periplasm] ⇌ L-Aspartate [cytosol] + H+ [cytosol]

55. Aspartate transport via proton symport (2 H) (periplasm) (ASPt2_2pp)
   L-Aspartate [periplasm] + 2 H+ [periplasm] → L-Aspartate [cytosol] + 2 H+ [cytosol]
   Genes: dctA [EcE24377A_4016]

56. L-asparate transport via proton symport (3 H) (periplasm) (ASPt2_3pp)
   L-Aspartate [periplasm] + 3 H+ [periplasm] → L-Aspartate [cytosol] + 3 H+ [cytosol]
   Genes: dcuA [EcE24377A_4693]

57. L-aspartate transport in via proton symport (periplasm) (ASPt2pp_copy1)
   L-Aspartate [periplasm] + H+ [periplasm] → L-Aspartate [cytosol] + H+ [cytosol]
   Genes: gltP [EcE24377A_4633]

58. Arbutin transport via PEP:Pyr PTS (periplasm) (ARBTptspp)
   Arbutin [periplasm] + Phosphoenolpyruvate [cytosol] → Arbutin 6-phosphate [cytosol] + Pyruvate [cytosol]
   Genes: (bglF [EcE24377A_4231] and ptsH [EcE24377A_2702] and ptsI [EcE24377A_2703]) or (ascF [EcE24377A_3000] and ptsH [EcE24377A_2702] and ptsI [EcE24377A_2703])

59. Beta-alanine transport in via proton symport (periplasm) (BALAt2pp)
   Beta-Alanine [periplasm] + H+ [periplasm] → Beta-Alanine [cytosol] + H+ [cytosol]
   Genes: cycA [EcE24377A_4776]

60. L-alanine transport via ABC system (periplasm) (ALAabcpp)
   L-Alanine [periplasm] + ATP [cytosol] + H2O [cytosol] → ADP [cytosol] + L-Alanine [cytosol] + H+ [cytosol] + Phosphate [cytosol]
   Genes: livF [EcE24377A_3933] and livG [EcE24377A_3934] and livH [EcE24377A_3936] and livJ [EcE24377A_3942] and livM [EcE24377A_3935]

61. L-alanine transport in via proton symport (periplasm) (ALAt2pp_copy2)
   L-Alanine [periplasm] + H+ [periplasm] ⇌ L-Alanine [cytosol] + H+ [cytosol]

62. L-alanine transport in via proton symport (periplasm) (ALAt2pp_copy1)
   L-Alanine [periplasm] + H+ [periplasm] → L-Alanine [cytosol] + H+ [cytosol]
   Genes: cycA [EcE24377A_4776]

63. Biotin transport via proton symport (periplasm) (BTNt2ipp)
   Biotin [periplasm] + H+ [periplasm] → Biotin [cytosol] + H+ [cytosol]

64. Butanesulfonate transport via ABC system (periplasm) (BUTSO3abcpp)
   ATP [cytosol] + Butanesulfonate [periplasm] + H2O [cytosol] → ADP [cytosol] + Butanesulfonate [cytosol] + H+ [cytosol] + Phosphate [cytosol]
   Genes: EcE24377A_1051 and ssuB [EcE24377A_1035] and EcE24377A_1036

65. L-alanine transport in via sodium symport (periplasm) (ALAt4pp)
   L-Alanine [periplasm] + Sodium [periplasm] → L-Alanine [cytosol] + Sodium [cytosol]
   Genes: agcS [EcE24377A_0007]

66. Cobinamide transport via ABC system (uptake, periplasm) (CBIuabcpp), EC 3.6.3.33
   ATP [cytosol] + Cobinamide [periplasm] + H2O [cytosol] → ADP [cytosol] + Cobinamide [cytosol] + H+ [cytosol] + Phosphate [cytosol]
   Genes: btuC [EcE24377A_1930] and btuD [EcE24377A_1928] and btuF [EcE24377A_0163]

67. Cob(1)alamin transport via ABC system (periplasm) (CBL1abcpp), EC 3.6.3.33
   ATP [cytosol] + Cob(I)alamin [periplasm] + H2O [cytosol] → ADP [cytosol] + Cob(I)alamin [cytosol] + H+ [cytosol] + Phosphate [cytosol]
   Genes: btuC [EcE24377A_1930] and btuD [EcE24377A_1928] and btuF [EcE24377A_0163]

68. CO2 transporter via diffusion (periplasm) (CO2tpp)
   CO2 [periplasm] ⇌ CO2 [cytosol]
   Genes: none (spontaneous)

69. L-Cysteinylglycine (Cys-Gly) transport via ABC system (periplasm) (CGLYabcpp)
   ATP [cytosol] + Cys Gly [periplasm] + H2O [cytosol] → ADP [cytosol] + Cys Gly [cytosol] + H+ [cytosol] + Phosphate [cytosol]
   Genes: dppA [EcE24377A_4037] and dppB [EcE24377A_4035] and dppC [EcE24377A_4034] and dppD [EcE24377A_4033] and dppF [EcE24377A_4032]

70. Choline transport via ABC system (periplasm) (CHLabcpp)
   ATP [cytosol] + Choline [periplasm] + H2O [cytosol] → ADP [cytosol] + Choline [cytosol] + H+ [cytosol] + Phosphate [cytosol]
   Genes: EcE24377A_2416 and EcE24377A_2418 and EcE24377A_2419 and EcE24377A_2420

71. Choline transport via proton symport (periplasm) (CHLt2pp)
   Choline [periplasm] + H+ [periplasm] → Choline [cytosol] + H+ [cytosol]
   Genes: betT [EcE24377A_0331] or EcE24377A_2027

72. Coprogen transport via ABC system (periplasm) (CPGNabcpp)
   ATP [cytosol] + Coprogen [periplasm] + H2O [cytosol] → ADP [cytosol] + Coprogen [cytosol] + H+ [cytosol] + Phosphate [cytosol]
   Genes: fhuB [EcE24377A_0158] and fhuC [EcE24377A_0156] and fhuD [EcE24377A_0157]

73. Chitobiose transport via PEP:Pyr PTS (periplasm) (CHTBSptspp)
   N,N'-diacetylchitobiose [periplasm] + Phosphoenolpyruvate [cytosol] → Diacetylchitobiose-6-phosphate [cytosol] + Pyruvate [cytosol]
   Genes: ptsI [EcE24377A_2703]

74. Allantoin transport in via proton symport (periplasm) (ALLTNt2rpp)
   Allantoin [periplasm] + H+ [periplasm] ⇌ Allantoin [cytosol] + H+ [cytosol]
   Genes: EcE24377A_0547

75. L-carnitine transport via ABC system (periplasm) (CRNabcpp)
   ATP [cytosol] + L-Carnitine [periplasm] + H2O [cytosol] → ADP [cytosol] + L-Carnitine [cytosol] + H+ [cytosol] + Phosphate [cytosol]
   Genes: proV [EcE24377A_2958] and proW [EcE24377A_2959] and proX [EcE24377A_2960]

76. L-carnitine outward transport (H+ antiport) (CRNt2rpp)
   L-Carnitine [periplasm] + H+ [periplasm] ⇌ L-Carnitine [cytosol] + H+ [cytosol]
   Genes: proP [EcE24377A_4665]

77. Cytidine transport in via proton symport (periplasm) (CYTDt2pp_copy1)
   Cytidine [periplasm] + H+ [periplasm] → Cytidine [cytosol] + H+ [cytosol]
   Genes: nupC [EcE24377A_2683] or nupG [EcE24377A_3310]

78. Carnitine/butyrobetaine antiporter (periplasm) (CRNt7pp)
   L-Carnitine [periplasm] + Gamma-butyrobetaine [cytosol] → L-Carnitine [cytosol] + Gamma-butyrobetaine [periplasm]
   Genes: caiT [EcE24377A_0042]

79. D-lactate transport via proton symport (periplasm) (D_LACt2pp)
   H+ [periplasm] + D-Lactate [periplasm] ⇌ H+ [cytosol] + D-Lactate [cytosol]
   Genes: glcA [EcE24377A_3434]

80. Deoxyadenosine transport in via proton symport (periplasm) (DADNt2pp)
   Deoxyadenosine [periplasm] + H+ [periplasm] → Deoxyadenosine [cytosol] + H+ [cytosol]
   Genes: nupG [EcE24377A_3310] or nupC [EcE24377A_2683]

81. Cytosine transport in via proton symport (periplasm) (CSNt2pp)
   Cytosine [periplasm] + H+ [periplasm] → Cytosine [cytosol] + H+ [cytosol]
   Genes: codB [EcE24377A_0360]

82. Crotonobetaine transport via ABC system (periplasm) (CTBTabcpp)
   ATP [cytosol] + Crotonobetaine [periplasm] + H2O [cytosol] → ADP [cytosol] + Crotonobetaine [cytosol] + H+ [cytosol] + Phosphate [cytosol]
   Genes: proV [EcE24377A_2958] and proW [EcE24377A_2959] and proX [EcE24377A_2960]

83. Cronobetaine outward transport (H+ antiport) (CTBTt2rpp)
   Crotonobetaine [periplasm] + H+ [periplasm] ⇌ Crotonobetaine [cytosol] + H+ [cytosol]
   Genes: proP [EcE24377A_4665]

84. D-alanine transport in via proton symport (periplasm) (DALAt2pp)
   D-Alanine [periplasm] + H+ [periplasm] → D-Alanine [cytosol] + H+ [cytosol]
   Genes: cycA [EcE24377A_4776]

85. M-diaminopimelic acid ABC transport (periplasm) (DAPabcpp)
   Meso-2,6-Diaminoheptanedioate [periplasm] + ATP [cytosol] + H2O [cytosol] → Meso-2,6-Diaminoheptanedioate [cytosol] + ADP [cytosol] + H+ [cytosol] + Phosphate [cytosol]

86. Cyanate transport via proton symport (periplasm) (CYNTt2pp)
   Cyanate [periplasm] + H+ [periplasm] → Cyanate [cytosol] + H+ [cytosol]
   Genes: cynX [EcE24377A_0366]

87. D-cysteine uptake via ABC system (periplasm) (CYSDabcpp)
   ATP [cytosol] + D-Cysteine [periplasm] + H2O [cytosol] → ADP [cytosol] + D-Cysteine [cytosol] + H+ [cytosol] + Phosphate [cytosol]

88. Deoxycytidine transport in via proton symport (periplasm) (DCYTt2pp)
   Deoxycytidine [periplasm] + H+ [periplasm] → Deoxycytidine [cytosol] + H+ [cytosol]
   Genes: nupC [EcE24377A_2683] or nupG [EcE24377A_3310]

89. 2-dehydro-3-deoxy-D-gluconate transport via proton symport, reversible (periplasm) (DDGLCNt2rpp)
   2-Dehydro-3-deoxy-D-gluconate [periplasm] + H+ [periplasm] ⇌ 2-Dehydro-3-deoxy-D-gluconate [cytosol] + H+ [cytosol]
   Genes: kdgT [EcE24377A_4443]

90. Deoxyguanosine transport in via proton symport (periplasm) (DGSNt2pp)
   Deoxyguanosine [periplasm] + H+ [periplasm] → Deoxyguanosine [cytosol] + H+ [cytosol]
   Genes: nupG [EcE24377A_3310]

91. Dihydroxyacetone transport via facilitated diffusion (periplasm) (DHAtpp)
   Dihydroxyacetone [periplasm] ⇌ Dihydroxyacetone [cytosol]

92. D-serine transport in via proton symport (periplasm) (DSERt2pp)
   H+ [periplasm] + D-Serine [periplasm] → H+ [cytosol] + D-Serine [cytosol]
   Genes: cycA [EcE24377A_4776]

93. Deoxyuridine transport in via proton symport (periplasm) (DURIt2pp)
   Deoxyuridine [periplasm] + H+ [periplasm] → Deoxyuridine [cytosol] + H+ [cytosol]
   Genes: nupG [EcE24377A_3310] or nupC [EcE24377A_2683]

94. Deoxyinosine transport in via proton symport (periplasm) (DINSt2pp)
   Deoxyinosine [periplasm] + H+ [periplasm] → Deoxyinosine [cytosol] + H+ [cytosol]
   Genes: nupG [EcE24377A_3310]

95. Dimethyl sulfoxide transport via diffusion (periplasm) (DMSOtpp)
   Dimethyl sulfoxide [periplasm] ⇌ Dimethyl sulfoxide [cytosol]
   Genes: none (spontaneous)

96. Ethanolamine transport in via proton symport (ETHAt2pp)
   Ethanolamine [periplasm] + H+ [periplasm] → Ethanolamine [cytosol] + H+ [cytosol]

97. Ethanesulfonate transport via ABC system (periplasm) (ETHSO3abcpp)
   ATP [cytosol] + Ethanesulfonate [periplasm] + H2O [cytosol] → ADP [cytosol] + Ethanesulfonate [cytosol] + H+ [cytosol] + Phosphate [cytosol]
   Genes: EcE24377A_1051 and ssuB [EcE24377A_1035] and EcE24377A_1036

98. Ethanol reversible transport via diffusion (periplasm) (ETOHtrpp)
   Ethanol [periplasm] ⇌ Ethanol [cytosol]
   Genes: none (spontaneous)

99. Enterochelin transport (secretion) (FEENTERtpp)
   Enterochelin [cytosol] + H+ [periplasm] → Enterochelin [periplasm] + H+ [cytosol]
   Genes: EcE24377A_0611

100. Fructose-6-phosphate transport via phosphate antiport (periplasm) (F6Pt6_2pp)
   D-Fructose 6-phosphate [periplasm] + 2 Phosphate [cytosol] → D-Fructose 6-phosphate [cytosol] + 2 Phosphate [periplasm]
   Genes: uhpT [EcE24377A_4174]

101. Fructoselysine transport via proton symport (periplasm) (FRULYSt2pp)
   Fructoselysine [periplasm] + H+ [periplasm] → Fructoselysine [cytosol] + H+ [cytosol]
   Genes: EcE24377A_3840

102. D-fructuronate transport via proton symport, reversible (periplasm) (FRUURt2rpp)
   D-Fructuronate [periplasm] + H+ [periplasm] ⇌ D-Fructuronate [cytosol] + H+ [cytosol]
   Genes: gntP [EcE24377A_4919]

103. Fructose transport via PEP:Pyr PTS (f6p generating) (periplasm) (FRUpts2pp)
   D-Fructose [periplasm] + Phosphoenolpyruvate [cytosol] → D-Fructose 6-phosphate [cytosol] + Pyruvate [cytosol]
   Genes: manX [EcE24377A_2045] and manY [EcE24377A_2046] and manZ [EcE24377A_2047] and ptsH [EcE24377A_2702] and ptsI [EcE24377A_2703]

104. D-fructose transport via PEP:Pyr PTS (periplasm) (FRUptspp)
   D-Fructose [periplasm] + Phosphoenolpyruvate [cytosol] → D-Fructose 1-phosphate [cytosol] + Pyruvate [cytosol]
   Genes: fruA [EcE24377A_2464] and fruB [EcE24377A_2466] and ptsH [EcE24377A_2702] and ptsI [EcE24377A_2703]

105. Sn-glycerol-3-phosphoethanolamine transport via ABC system (periplasm) (G3PIabcpp)
   ATP [cytosol] + Sn-Glycero-3-phospho-1-inositol [periplasm] + H2O [cytosol] → ADP [cytosol] + Sn-Glycero-3-phospho-1-inositol [cytosol] + H+ [cytosol] + Phosphate [cytosol]
   Genes: ugpA [EcE24377A_3930] and ugpB [EcE24377A_3931] and ugpC [EcE24377A_3928] and EcE24377A_3929

106. Formaldehyde transport via diffusion (periplasm) (FALDtpp)
   Formaldehyde [periplasm] ⇌ Formaldehyde [cytosol]
   Genes: none (spontaneous)

107. L-fucose transport via proton symport (periplasm) (FUCtpp)
   L-Fucose [periplasm] + H+ [periplasm] ⇌ L-Fucose [cytosol] + H+ [cytosol]
   Genes: fucP [EcE24377A_3106]

108. Sn-glycerol-3-phosphoserine transport via ABC system (periplasm) (G3PSabcpp)
   ATP [cytosol] + Glycerophosphoserine [periplasm] + H2O [cytosol] → ADP [cytosol] + Glycerophosphoserine [cytosol] + H+ [cytosol] + Phosphate [cytosol]
   Genes: ugpA [EcE24377A_3930] and ugpB [EcE24377A_3931] and ugpC [EcE24377A_3928] and EcE24377A_3929

109. Fumarate transport via proton symport (2 H) (periplasm) (FUMt2_2pp)
   Fumarate [periplasm] + 2 H+ [periplasm] → Fumarate [cytosol] + 2 H+ [cytosol]
   Genes: dctA [EcE24377A_4016]

110. Fumarate transport via proton symport (3 H) (periplasm) (FUMt2_3pp)
   Fumarate [periplasm] + 3 H+ [periplasm] → Fumarate [cytosol] + 3 H+ [cytosol]
   Genes: dcuA [EcE24377A_4693] or dcuC [EcE24377A_0644]

111. Glucose-6-phosphate transport via phosphate antiport (periplasm) (G6Pt6_2pp)
   D-Glucose 6-phosphate [periplasm] + 2 Phosphate [cytosol] → D-Glucose 6-phosphate [cytosol] + 2 Phosphate [periplasm]
   Genes: uhpT [EcE24377A_4174]

112. L-galactonate transport via proton symport (periplasm) (GALCTNLt2pp)
   L-Galactonate [periplasm] + H+ [periplasm] → L-Galactonate [cytosol] + H+ [cytosol]
   Genes: EcE24377A_4948